Organism: Homo sapiens
Source: miRTarBase
Content: experimentally tested microRNA to target interactions; genes are those of the organism named

Weak evidence from HITS-CLIP, PMID 19536157 (2):
ATP13A4 TBC1D22B

Weak evidence from HITS-CLIP, PMID 23313552 (1):
SLC35E1

Weak evidence from HITS-CLIP, PMID 23824327 (12):
FAM86C1P, FASTKD4, KCTD7, KLF2, LMX1B, MEX3A, MYOCD, PNRC1, SMN1, SMN2, TRIM66, ZHX1

Weak evidence from HITS-CLIP, PMID 27418678 (1):
YIPF4

Weak evidence from PAR-CLIP, PMID 20371350 (5):
CCDC47, E2F6, YTHDF1, YWHAH, ZRANB1

Weak evidence from PAR-CLIP, PMID 21572407 (4):
MED10, FBXO28, ENPP5, TBX18

Weak evidence from PAR-CLIP, PMID 22012620 (7):
- GALNT7 (polypeptide N-acetylgalactosaminyltransferase 7)
- GARIN1A (golgi associated RAB2 interactor 1A)
- HEPHL1 (hephaestin like 1)
- SEC22C (SEC22 homolog C, vesicle trafficking protein)
- SETD7 (SET domain containing 7, histone lysine methyltransferase)
- SOD2 (superoxide dismutase 2)
- UBA6 (ubiquitin like modifier activating enzyme 6)

Weak evidence from PAR-CLIP, PMID 22291592 (1):
PRMT3

Weak evidence from PAR-CLIP, PMID 23446348 (5):
BZW1, MECP2, NAP1L1, PMAIP1, SEZ6L

Weak evidence from PAR-CLIP, PMID 23592263 (4):
AHCY, EIF1AD, POLQ, UGCG

Weak evidence from PAR-CLIP, PMID 23708386 (1):
RHEBL1

Weak evidence from PAR-CLIP, PMID 26701625 (2):
CDK2, NUP98

Weak evidence from PAR-CLIP, PMID 27292025 (4):
- HCCS (holocytochrome c synthase)
- DCBLD2 (discoidin, CUB and LCCL domain containing 2)
- ORAI2 (ORAI calcium release-activated calcium modulator 2)
- PIK3R2 (phosphoinositide-3-kinase regulatory subunit 2)

microRNA: hsa-miR-5591-3p
